Organism: Homo sapiens

Regulation collected from pathway and interaction resources:
Signalling regulators without a cited paper, each activates [this gene product]: CDKL5 [Wang]
AR (Androgen receptor) regulates transcription of [this gene product] [HTRIdb; PMID 20610535]
Binding partners, no direction known: DAZAP2 [HPRD, SPIKE; PMID 16189514, 17145710]; KRT15 [HPRD, IntAct, SPIKE; PMID 16189514, 25416956, 17145710]; NECAB2 [HPRD, SPIKE; PMID 16189514]; NT5C2 [HPRD, SPIKE; PMID 16189514, 17145710]; PLSCR1 [HPRD, SPIKE; PMID 16189514, 17145710]; PRSS23 [HPRD, SPIKE; PMID 16169070, 17145710]; TSC22D4 [HPRD, SPIKE; PMID 16189514, 17145710]; USHBP1 [HPRD, InnateDB, SPIKE; PMID 16189514, 17145710]; VIM [HPRD, SPIKE; PMID 16189514, 17145710]; ZNRD2 [HPRD, SPIKE; PMID 16189514, 17145710]

Intercellular roles and location: intracellular, transmembrane

Target: NOC4L
Identifier: Q9BVI4
Protein name: Nucleolar complex protein 4 homolog